Regulon: srlR regulon
Species: Escherichia coli str. K-12 substr. MG1655
Database: Abasy Atlas
Regulator gene: b2707, DNA-binding transcriptional repressor SrlR

Repressed targets (7):
- srlB (b2704), sorbitol PTS permease - SrlB subunit: strong evidence
- srlA (b2702), sorbitol PTS permease - SrlA subunit: strong evidence
- srlE (b2703), sorbitol PTS permease - SrlE subunit: strong evidence
- srlD (b2705), SrlD: strong evidence
- gutQ (b2708), D-arabinose 5-phosphate isomerase: strong evidence
- srlR (b2707), GutR DNA-binding transcriptional repressor: strong evidence
- gutM (b2706), GutM DNA-binding transcriptional activator: strong evidence
